Organisms with evidence: Nicotiana tabacum, Manihot esculenta
Source: PlantCyc 17.0

Reaction steps:
1. L-phenylalanine => trans-cinnamate + ammonium (EC 4.3.1.25, 4.3.1.24)
   enzyme: phenylalanine ammonia lyase [Arabidopsis thaliana], encoded by PAL1 (AT2G37040); evidence: PMID 7888622
2. trans-cinnamate + dioxygen + a reduced [NADPH-hemoprotein reductase] => 4-coumarate + H2O + an oxidized [NADPH-hemoprotein reductase] (EC 1.14.14.91)
   enzyme: cinnamate 4-hydroxylase [Arabidopsis thaliana], encoded by ATC4H (AT2G30490); located in endoplasmic reticulum; evidence: PMID 9085571. Note: The cDNA encoding cinnamate-4-hydroxylase (C4H - CYP73A5) was isolated from Arabidopsis thaliana and recombinantly expressed in insect cells, and its function demonstrated. The enzyme is encoded by a single-copy gene and appears to be coordinatedly expressed with other genes coding for enzymes such as phenylalanin-ammonium-lyase (PAL) and cinnamoyl-ligases (4CL).
3. 4-coumarate => 2,4-dihydroxycinnamate (EC 1)
   no enzyme is linked to this step in the database
4. 2,4-dihydroxycinnamate => (Z)-3-(2,4-dihydroxyphenyl)-prop-2-enoate (EC 5.2.1)
   no enzyme is linked to this step in the database
5. (Z)-3-(2,4-dihydroxyphenyl)-prop-2-enoate => umbelliferone
   no enzyme is linked to this step in the database
6. umbelliferone + a reduced [NADPH-hemoprotein reductase] + dioxygen => esculetin + an oxidized [NADPH-hemoprotein reductase] + H2O (EC 1.14.14)
   no enzyme is linked to this step in the database
7. S-adenosyl-L-methionine + esculetin => scopoletin + S-adenosyl-L-homocysteine + H+ (EC 2.1.1)
   enzyme: esculetin-O-methyltransferase (multi-functional) [Populus deltoides], encoded by POMT-9; evidence: PMID 16717435. Note: The O-methyltransferase cloned from Populus deltoides (TIGR accession no. TC22004), expressed as GST-fusion protein in E. coli and purified to homogeneity methylated various phenylpropanoids such as quercetin, caffeic acid, esculetin and daphnetin. This O-methyltransferase was able to produce three different methylated products when esculetin was used as a substrate, i.e. scopoletin, isoscopoletin and the double-methylated scoparone. The metabolic accumulation and degradation pattern over time of scopoletin, isoscopoletin and scoparone indicated that scoparone was produced via isoscopoletin and did not use scopoletin as an intermediate.
   enzyme: o-dihydric phenol O-methyltransferase (meta-methylation) [Nicotiana tabacum], gene not recorded; activated by 2-sulfanylethan-1-ol, scopoletin; inhibited by Mn2+, iodoacetate, Zn2+, p-chloromercuribenzoate, S-adenosyl-L-homocysteine (competitive). Note: The S-AdoMet: o-dihydric phenol O-methyltransferase has been partially purified from cell suspension cultures of tobacco. The O-methyltransferase exhibited activity towards cinnamic acids, coumarins and flavonoids and exists in two forms, one form favoring the methylation of the meta-position and the other form the para-position of those compounds. As a result, the o-dihydric phenol O-methyltransferase (meta-methylation) converts esculetin to scopoletin whereas the o-dihydric phenol O-methyltransferase (para-methylation) forms isoscopoletin from esculetin. The O-methyltransferase requires no metal ions for activity and did not further methylate scopoletin or any other mono-methylated compounds possibly due to steric interference. Vmax for esculetin was 18.7 pkat and scopoletin inhibited the methylation of esculetin by 65% (feedback inhibition).
8. 4-coumarate + a reduced [NADPH-hemoprotein reductase] + dioxygen => trans-caffeate + H2O + an oxidized [NADPH-hemoprotein reductase] (EC 1.14.14.96)
   enzyme: coumarate 3-hydroxylase [Arabidopsis thaliana], encoded by REF8 (AT2G40890); located in endoplasmic reticulum; evidence: PMID 11967091, 11967092, 11429408. Note: The enzyme activity towards substrate 4-coumarate is low. However, it very actively converts the shikimate and quinate esters of 4-coumarate.
   follows step 2
9. S-adenosyl-L-methionine + trans-caffeate => H+ + ferulate + S-adenosyl-L-homocysteine (EC 2.1.1.68)
   enzyme: caffeate 3-O-methyltransferase [Mesembryanthemum crystallinum], encoded by G-27147; activated by Co2+, Mg2+, Ca2+, Zn2+; inhibited by Cu2+; evidence: PMID 12941960, 18342334. Note: The cDNA encoding for a cation (Mg2+) dependent phenylpropanoid and flavonoid O-methyltransferase (PFOMT) was identified by screening a cDNA library generated from irradiated leaves of Mesembryanthemum crystallinum using the caffeoyl-CoA OMT (CCoAOMT) from Stellaria longipes as probe. The gene was recombinant expressed in E. coli, partially purified and catalytic properties of the enzyme determined. Both partially purified native PFOMT and partially purified heterologous PFOMT were functional characterized and confirmed the promiscuous nature of the enzyme(s) with regard to substrate specificity which distinguishes PFOMT from the other members of the more substrate specific class I OMT's. It could be demonstrated that the recombinant PFOMT catalyzed single as well as dual O-methylation(s) with alternating regio-specificity in dependence on the substrates. However, PFOMT catalyzed O-methylation was restricted to the meta-position of aromatic vicinal dihydroxy groups. PFOMT catalyzed the single O-methylation of the flavonoid quercetin to yield isorhamnetin as well as the phenylpropanoids trans-caffeate, 1-O-caffeoyl-β-D-glucose and caffeoyl-CoA to form ferulate, 1-O-feruloyl-β-D-glucose and feruloyl-CoA, respectively. Especially the O-methylation of 1-O-caffeoyl-β-D-glucose is very unique and had not yet been reported. Furthermore, PFOMT catalyzed dual sequential O-methylations of the flavonoids quercetagetin, myricetin and gossypetin generating quercetagetin 3',6-dimethyl ether, syringetin and gossypetin 3',8-dimethyl ether via corresponding monomethylated intermediates which is also a unique feature of the PFOMT compared to other class I OMT's. The PFOMT has been suggested to form a subclade within the class I OMT's based on its broad substrate acceptance and phylogenetic analysis. Using site-directed mutagenesis, in silico docking experiments and crystalized PFOMT the reason behind the broad substrate range catalyzed by the dimeric PFOMT was found to lay in the structure of the N-terminus and a variable loop near the C-terminus. Only small changes in these two regions transformed the broad substrate specificity of the PFOMT into the narrow substrate specificity of a CCoAOMT.
   enzyme: caffeate O-methyltransferase [Fragaria x ananassa], encoded by G-10750; evidence: PMID 12083877, 12220266, 9684364, 16798852, 22474217. Note: A study of the metabolism of furaneol in detached ripening strawberry fruits demonstrated the incorporation of radioactively-labeled S-adenosyl-L-methionine (SAM) and furaneol into methoxyfuraneol, suggesting the activity of a methyltransferase enzyme [PMID 11368615]. An enzyme responsible for the activity was partially purified from Fragaria x ananassa. A native molecular mass of 80 kDa was determined by gel permeation chromatography, compatible with a homodimer consisting of two 40 kDa subunits, which is typical for plant O-methyltransferases. The enzyme did not require any cofactors. However, the partially-purified enzyme had a rather high Km for furaneol, of 5mM. In a subsequent study a cDNA clone encoding the enzyme was isolated from a cDNA library prepared from Fragaria x ananassa fruits at the pink-ripening stage. Northern analysis showed that the transcript accumulates only in ripening fruits and is absent in root, leaf, petiole and flower. Upon sequencing, it was found that the gene has been sequenced before in a study of ripening-related genes in strawberry. The protein was expressed in Escherichia coli as a GST-fusion protein and shown to function in the catalytic methylation of furaneol (enol form) (HDMF) to mesifurane (enol form) (DMMF), with a much lower Km of 450 μM that that observed for the partially-purified enzyme. It is assumed that the enzyme acts only on the enolic form of furaneol. Using the cauliflower mosaic virus to up- and down-regulate the enzyme, it was found that FaOMT is the sole enzyme involved in the methylation of HDMF, as the reduction of FaOMT mRNA lead to a near total absence of mesofurane production. In addition, the enzyme appears to participate in the formation of ferulate in the fruit. Further proof for the functional role of the enzyme in mesifurane biosynthesis was a strong correlation between expression of the gene and mesifurane content.
   enzyme: caffeate 3-O-methyltransferase [Populus trichocarpa], encoded by COMT1 (JGI-834247); evidence: PMID 18926792. Note: PtCOMT1 is a member of a family of S-adenosyl-L-methionine (AdoMet)-dependent enzymes known as caffeate/5-hydroxyferulate 3/5-O-methyltransferases. Recombinant PtCOMT1 catalyzed the production of ferulate from trans-caffeate in vitro and LC-MS analysis of the resulting products indicated that this 3-O-methylated product (ferulate) was predominant and that neither caffeic nor ferulic acid had been subjected to 4-O-methylation. In addition, although the protein sequence of PtCOMT1 has ~85% amino acid similarity with a (iso)eugenol 4-O-methyltransferase (IEMT) from Clarkia breweri, it has different in vitro substrate preferences and shows no activity with isoeugenol. It is important to note that at least one enzyme from this COMT family that showed significant activity on caffeate and 5-hydroxyferulate in vitro showed different substrate preferences in planta [PMID 10480380, 10692459]. There is a second close homolog of this enzyme in Populus trichocarpa, PtCOMT2, that shares the same substrate preferences.
   enzyme: trans-caffeate O-methyltransferase [Arabidopsis thaliana], encoded by AT4G26220; evidence: PMID 23416302, 23644174. Note: The CCoAOMT7 (AT4G26220) gene of Arabidopsis thaliana col belongs to a group of Mg2+-dependent low molecular weight (23–27 kDa) methyltransferases with a preference for caffeoyl coenzyme A esters known as CCoAOMTs. The gene was cloned and functionally expressed in Escherichia coli, and the recombinant protein was purified to homogeneity. The purified protein was able to methylate trans-caffeoyl-CoA as expected, but was much more active with luteolin (3-fold) and quercetin (2-fold). The enzyme was also active with the flavanone (2S)-eriodictyol (at half the activity with trans-caffeoyl-CoA). Rather unusally, the enzyme could methylate this substrate at either the 3' or 4' positions,forming homoeriodictyol and (2S)-hesperetin, respectively. The was used as part of an engineered pathway for the production of scopoletin. The recombinant E. coli strain was able to produce 6.6 mg/L scopoletin in 60 h when 1 mM trans-caffeate was fed, indicating that the enzyme is functional in vivo and can utilize the Escherichia coli endogenous S-adenosyl-L-methionine as the methyl donor.
   enzyme: caffeate o-methyltransferase [Arabidopsis thaliana], encoded by OMT1 (AT5G54160); evidence: PMID 10700397, 12777055. Note: This enzyme has been shown to act as a 3'-O-methyltransferase on a variety of substrates, based both on in vitro assays and mutant phenotypes. The substrates characterized to date are quercetin [PMID 10700397, 12777055], myricetin, and caffeic acid, 5-OH-ferulic acid, 5-OH-coniferaldehyde, and 5-OH-coniferyl alcohol. Another papers identifies the enzyme as a flavonol 3'-methyltransferase.
   enzyme: caffeate O-methyltransferase [Arabidopsis thaliana], encoded by OMT1 (AT5G54160); evidence: PMID 10700397, 12777055. Note: This enzyme has been shown to act as a 3'-O-methyltransferase on a variety of substrates, based both on in vitro assays and mutant phenotypes. The substrates characterized to date are quercetin [PMID 10700397, 12777055], myricetin, and caffeic acid, 5-OH-ferulic acid, 5-OH-coniferaldehyde, and 5-OH-coniferyl alcohol. Another papers identifies the enzyme as a flavonol 3'-methyltransferase.
   enzyme: caffeate 3-O-methyltransferase [Populus trichocarpa], encoded by COMT2 (JGI-824484); evidence: PMID 18926792. Note: PtCOMT2 is a member of a family of S-adenosyl-L-methionine (AdoMet)-dependent enzymes known as caffeate/5-hydroxyferulate 3/5-O-methyltransferases. Recombinant PtCOMT2 catalyzed the production of ferulate from trans-caffeate in vitro and LC-MS analysis of the resulting products indicated that this 3-O-methylated product (ferulate) was predominant and that neither caffeic nor ferulic acid had been subjected to 4-O-methylation. In addition, although the protein sequence of PtCOMT2 has ~83% amino acid similarity with a (iso)eugenol 4-O-methyltransferase (IEMT) from Clarkia breweri, it has different in vitro substrate preferences and shows no activity with isoeugenol. It is important to note that at least one enzyme from this COMT family that showed significant activity on caffeate and 5-hydroxyferulate in vitro showed different substrate preferences in planta [PMID 10480380, 10692459]. There is a second close homolog of this enzyme in Populus trichocarpa, PtCOMT1, that shares the same substrate preferences.
10. ferulate + 2-oxoglutarate + dioxygen => (E)-6'-hydroxyferulate + succinate + CO2
   no enzyme is linked to this step in the database
11. (E)-6'-hydroxyferulate => (Z)-6'-hydroxyferulate (EC 5.2.1)
   no enzyme is linked to this step in the database
12. (Z)-6'-hydroxyferulate => scopoletin
   no enzyme is linked to this step in the database
13. UDP-α-D-glucose + scopoletin => H+ + scopolin + UDP (EC 2.4.1.128)
   enzyme: UDP-glucose:scopoletin O-β-D-glucosyltransferase [Nicotiana tabacum], encoded by TOGT1; evidence: PMID 9824316. Note: Togt1 (tobacco glucosyltransferase 1) is a member of group D of the glycosyltransferase. Members of this group have been shown to act on a wide variety of substrates. Based on in vitro assays, the Togt1 protein can act upon a number of phenylpropanoids and it has a low level of activity against some benzoic compounds, such as salicylate. One of the highest levels of Togt1 activity is observed with scopoletin, a compound with antimicrobial properties. Scopoletin levels increase in tomato during a hypersensitive response (HR) reaction to TMV (tobacco mosaic virus), however, in planta its glycoside, scopolin accumulates. Given the potential role of this enzyme in defense and the hypersensitive response, it is not surprising the Togt1 is induced by a fungal elicitor, the defense hormone salicylic acid, and during TMV-stimulated HR. Moreover, over-expression of Togt1 in tobacco leads to increased scopolin-glucosyltransferase activity and an accelerated cell death in a hypersensitive response to TMV. For the compounds tested using a GST:TOGT1 fusion expressed in E.coli, the relative activities of TOGT1 using various substrates are roughly: scopoletin (100%), esculetin (110%), umbelliferone (40%), benzoate, salicylate, and 3-hydroxybenzoate (less than 10% each), 4-hydroxybenzoate (58%), trans-cinnamate (45%), 4-coumarate (60%), trans-caffeate (60%), ferulate (20%), 2-coumarate (58%), coniferyl alcohol (25%), and trans-5-O-caffeoyl-D-quinate (barely detectable).
   enzyme: scopoletin glucosyltransferase [Lotus japonicus], encoded by LjContig00222g0010297, Lj4g0011175, Lj4g0025345, Lj1g0007161, Lj3g0000963, Lj4g0004361, Lj4g0020319, Lj4g0023686, Lj6g0025855, Lj6g0022690, Lj4g0000540, Lj1g0021979
   enzyme: Glyma.02G105300 [Glycine max], encoded by Glyma.02G105300
   enzyme: Glyma.02G104800 [Glycine max], encoded by Glyma.02G104800
   enzyme: Glyma.02G105100 [Glycine max], encoded by Glyma.02G105100
   enzyme: Glyma.17G019400 [Glycine max], encoded by Glyma.17G019400
   enzyme: Glyma.17G019600 [Glycine max], encoded by Glyma.17G019600
   enzyme: Glyma.02G104900 [Glycine max], encoded by Glyma.02G104900
   enzyme: scopoletin glucosyltransferase [Nicotiana tabacum], encoded by Togt
   enzyme: Glyma.17G019500 [Glycine max], encoded by Glyma.17G019500
   enzyme: Glyma.16G033700 [Glycine max], encoded by Glyma.16G033700
   enzyme: Glyma.07G254900 [Glycine max], encoded by Glyma.07G254900
   enzyme: Glyma.02G104700 [Glycine max], encoded by Glyma.02G104700
   enzyme: Glyma.07G254800 [Glycine max], encoded by Glyma.07G254800
   follows step 7
14. esculetin + D-glucopyranose <=> esculin + H2O (EC 2.4.1)
   enzyme: cichorrin transglucosylase (6-O-glucosyltransferase activity) [Cichorium intybus], gene not recorded; activated by D-glucono-1,5-lactone; inhibited by Hg2+. Note: The cichorrin transglucosylase was partially purified from flowers of Cichorium intybus and shown to possess dual enzyme activities, i.e. β-glucosidase activity and transglucosylase activity (this enzyme). Both enzymatic activities are very substrate specific; the hydrolytic reaction can only utilize coumarin glucosides that are further metabolized in the following transglucosylation reaction which when cichorrin is used as substrate produces the formation of esculin. There are in fact two enzymes found in the inflorescence of Cichorium intybus which exhibit the dual hydrolase (HD/transglucosylase (TG) activity but whether those enzymes represent isozymes with shifting HD/TG preferences or are one enzyme that is transformed to an enzyme with different HD/TG activities remains to be shown. The pH optimum for the 6-O-glucosyltransferase was 6.3 but shifted to pH 4.4 for optimal β-glucosidase activity.
   follows step 6

Genes (35): PAL1, ATC4H, POMT-9, REF8, G-27147, G-10750, COMT1, AT4G26220, OMT1, COMT2, TOGT1, LjContig00222g0010297, Glyma.02G105300, Lj4g0011175, Lj4g0025345, Lj1g0007161, Lj3g0000963, Glyma.02G104800, Glyma.02G105100, Lj4g0004361, Lj4g0020319, Glyma.17G019400, Glyma.17G019600, Glyma.02G104900, Lj4g0023686, Togt, Lj6g0025855, Glyma.17G019500, Glyma.16G033700, Lj6g0022690, Glyma.07G254900, Glyma.02G104700, Lj4g0000540, Glyma.07G254800, Lj1g0021979

Pathway name: superpathway of scopolin and esculin biosynthesis

Identifier: PWY-7186
Pathway class: Coumarins Biosynthesis
Sub-pathways: phenylpropanoid biosynthesis, initial reactions
Expected taxonomic range: Tracheophyta
References: PMID 19004461, 21526968, 12060240, 20599906, 21078410, 21163341, 20886413, 17786283, 20563628, 18547395

Summary:
General Background In cassava, rapid post-harvest physiological deterioration (PPD) causes significant losses for farmers each year. Cassava is an important staple food crop in developing countries and serves as the second highest source of calories in sub-Saharan Africa. Unfortunately, around a quarter of the annual cassava crop can be lost due to PPD in Africa [PMID 21526968]. Therefore, efforts are underway to characterize the biochemical pathways that contribute to PPD. The formation of scopolin,scopoletin, esculin, and esculetin begins in cassava plants shortly after they are cut and there is strong evidence that scopoletin contributes to the deterioration of cassava tubers. Scopoletin (7-hydroxy-6-methoxy coumarin) is a hydroxycoumarin. It is found in a number of plant species including Arabidopsis, cassava, sweet potato, sunflower, cotton and tobacco [PMID 19004461, 18547395]. Scopoletin is thought to be involved in plant defense responses. In tobacco, accumulation of scopoletin was shown to strongly correlate with tobacco mosaic virus-induced localized acquired resistance [PMID 12060240]. Scopoletin appears to have many pharmacological effects as well, such as antidepressant [PMID 20599906], anti-arthritic [PMID 21078410],and anti-gastro-esophageal inflammatory [PMID 21163341]. It may also help to ameliorate insulin resistance [PMID 20886413] treat of hypertriglyceridemia [PMID 17786283]. In addition, it was also shown to have antitermite activity [PMID 20563628]. About This Pathway Despite the importance of this pathway for plant and human health, many details on the reactions and enzymes involved in scopolin and scopoletin biosynythesis remain unclear, and may differ between different species. The first reaction, presumably catalyzed by a phenylalanine ammonia lyase in cassava, is likely found in all species. However, the downstream reactions including hydroxylations, isomerizations, etc., are generally less-well characterized and likely less conserved. For instance, genetic and biochemical evidence in Arabidopsis support the conclusion that in this species scopoletin is derived from feruloyl-CoA, not ferulate [PMID 18547395], as shown in the scopoletin biosynthesis parthway. However, experiments carried out using isotopically labeled substrates did not reveal a CoA dependence for scopolin biosynthesis in cassava as depicted in this pathway [PMID 19004461]. At least three different biosynthetic routes for scopolin have been suggested [PMID 19004461] however, isotopic feeding experiments reveal that the dominant pathway for scopolin biosynthesis proceeds through ferulate. In contrast, esculetin and esculin are primarily made via 2'4'-dihydroxycinnamate. Only a small amount of esculetin is methylated to form scopoletin in Manihot esculenta [PMID 19004461].
